α-solanine/α-chaconine biosynthesis

Organisms with evidence: Solanum tuberosum
Source: MetaCyc

Steps:
1. solanid-4-en-3-one + NADH + H+ => solanidine + NAD+ (EC 1.1.1.-; RXN18C3-239)
   enzyme: solanidine dehydrogenase/ Δ5,4 isomerase, gene not recorded (protein 3β-hydroxysteroid dehydrogenase/Δ5,4 isomerase)
   enzyme: solanidine dehydrogenase/ delta5,4 isomerase [Solanum tuberosum], encoded by GAME25
2. UDP-α-D-glucose + solanidine => H+ + γ-chaconine + UDP (EC 2.4.1.-; RXN-8882)
   enzyme: solanidine glucosyltransferase [Solanum tuberosum], encoded by Sgt2 (Q2Q478)
3. UDP-β-L-rhamnose + γ-chaconine => H+ + β-chaconine + UDP (RXN-8881)
   no enzyme is linked to this step in the database
4. UDP-β-L-rhamnose + β-chaconine => H+ + α-chaconine + UDP (EC 2.4.1.-; RXN-8883)
   enzyme: β-chaconine rhamnosyltransferase [Solanum tuberosum], encoded by Sgt3 (Q2I6N7)
5. UDP-α-D-galactose + solanidine => H+ + γ-solanine + UDP (EC 2.4.1.-; RXN-8875)
   enzyme: solanine UDP-galactose galactosyltransferase [Solanum tuberosum], encoded by SGT1 (P93789)
   follows step 1
6. UDP-α-D-glucose + γ-solanine => β-solanine + UDP + H+ (RXN-8880)
   no enzyme is linked to this step in the database
7. UDP-β-L-rhamnose + β-solanine => α-solanine + UDP + H+ (EC 2.4.1.-; RXN-8884)
   enzyme: β-solanine rhamnosyltransferase [Solanum tuberosum], encoded by Sgt3 (Q2I6N7)
8. solanid-4-en-3-one + NADH + H+ => solanid-3-one + NAD+ (EC 1.1.1.-; RXN18C3-240)
   no enzyme is linked to this step in the database
9. solanid-3-one + NADH + H+ => demissidine + NAD+ (EC 1.1.1.-; RXN18C3-241)
   enzyme: solanidone 3-reductase, gene not recorded

Genes (4): GAME25, Sgt2, Sgt3, SGT1

Identifier: PWY-5666
Synonyms: α-solanine/α-chaconine biosynthesis; solanine/chaconine biosynthesis; steroidal glycoalkaloid biosynthesis; SGA biosynthesis
Pathway class: Alkaloid Biosynthesis
Linked pathways: solanidine -> mevalonate pathway I (eukaryotes and bacteria)
Expected taxonomic range: Solanaceae
Expected taxonomic range: Solanaceae
References: PMID 17701426, 16298403, 17157337, 9076990

Summary:
The potato steroidal glycoalkaloids (SGA) are toxic secondary metabolites found in potatoes Solanum tuberosum and other Solanaceous members like tomato and eggplant [PMID 17157337]. They give a bitter taste and their total content should not exceed 20mg/100g fresh weight. The two major SGA's in cultivated potato are α-solanine and α-chaconine [PMID 17701426].

Tuber phelloderm or the layers directly below the tuber skin is the main SGA-producing tissue in potato. Symptoms of SGA poisoning include gastrointestinal disorders, hallucinations, partial paralysis, convulsions, coma and death [PMID 17701426]. At the cellular level they exhibit strong lytic properties and inhibit acetylcholine-esterase activty.

Cooking does not destroy the SGA's and varieties that contain low levels of SGA are bred. The biosynthetic pathway has not been completely worked out and possible positive roles these compounds may play in antifungal and wounding response are being studied. Wounding in potato activates the sterol and SGA synthesis [PMID 17701426].
